Organism: Rhizobiales
Source: RegPrecise 3
Regulator type: Transcription factor
Regulation mode: activator
Genomes: Mesorhizobium loti MAFF303099 (2 genes); Rhizobium sp. NGR234 (3 genes); Xanthobacter autotrophicus Py2 (1 genes); Rhizobium leguminosarum bv. viciae 3841 (1 genes); Bradyrhizobium japonicum USDA 110 (1 genes); Rhodopseudomonas palustris CGA009 (1 genes); Mesorhizobium sp. BNC1 (1 genes); Sinorhizobium meliloti 1021 (4 genes); Bradyrhizobium sp. BTAi1 (1 genes); Nitrobacter winogradskyi Nb-255 (1 genes); Azorhizobium caulinodans ORS 571 (3 genes)
Most common sites: CTAGGTAGTTTCCCGTAG, CTTCGGCGTTCTCTTCAA, CTACGGGGAATCCCGCAA, CTAAAGGGGAGCATTGAG, CTCCGTAAAACTACTTAA, TTAAGGGCACCGACTTAA

Regulated gene orthologs, most conserved first:
- fixK (Nitrogen fixation and oxygen response transcriptional regulator FixK, Crp family): 10 of 11 genomes (mll6578, NGR_b00800, Xaut_1746, bll2757, RPA4250, Meso_2220, SMa1225, BBta_2786, Nwi_1036, AZC_4653)
- nifA (Nitrogen fixation transcriptional regulator NifA, Fis family): 5 of 11 genomes (mll5857, NGR_a01260, pRL100196, SMa0815, AZC_1049)
- fixX (Ferredoxin-like protein): 1 of 11 genomes (NGR_a01250)
- SMc03253 (Predicted L-proline 3-hydroxylase): 1 of 11 genomes (SMc03253)
- AZC_1048 ((FeS)4 cluster domain protein, co-localized with NifA): 1 of 11 genomes (AZC_1048)

Regulog: FixJ - Rhizobiales
Biological process: Oxidative stress response
Effector: Oxygen
Regulator family: LuxR
